Compound: 2-Iminobutanoate
KEGG compound C20905

## Properties
- Formula: C4H7NO2
- Exact mass: 101.0477
- Mol weight: 101.10

## Reactions
- 2-Iminobutanoate + H2O <=> 2-Oxobutanoate + Ammonia (R11098, EC 3.5.99.10, 4.3.1.19)
- 2-Aminobut-2-enoate <=> 2-Iminobutanoate (R11101, EC 4.3.1.19)

## Cross-references
- PubChem: 254741368
